# MAP2K6 (mitogen-activated protein kinase kinase 6)

Organism: Homo sapiens
Source: Phospho.ELM

Substrates and sites (3):
- MAPK12 (mitogen-activated protein kinase 12): T183 GLARQADSEMTGYVVTRWYRA; Y185 ARQADSEMTGYVVTRWYRAPE; PMID 11062067
- MAPK14 (mitogen-activated protein kinase 14): T180 GLARHTDDEMTGYVATRWYRA; PMID 15972258
- PAK6 (p21 (RAC1) activated kinase 6): T564 DVPKRKSLVGTPYWMAPEVIS; Y566 PKRKSLVGTPYWMAPEVISRS; PMID 15550393
